# ydaO-yuaA regulon

Organism: Clostridium novyi NT
Source: RegPrecise 3
Regulator type: RNA regulatory element
Size: 1 genes in 1 operons
Method: comparative genomics reconstruction; positions are relative to the first gene's start codon

Regulated operons:
- lysM/COG3773. Element: CATCTGAACAATGCC... at -135 (score 88.3). Genes: lysM/COG3773 (NT01CX_1494): Peptidoglycan-binding lysin domain / Cell wall hydrolyses involved in spore germination.

Biological process: Cell wall metabolism; Osmotic stress response
Regulator family: RF00379
Regulog: ydaO-yuaA - Clostridiaceae
